Candidate Homo sapiens genes, from OCR of the figure and alias matching: FAS, FASN, CXCR1, C2

Caption: Proposed β-diketone synthase (DKS) polyketide pathway for synthesis of β-diketones, their derivatives and esterified alkan-2-ols. Fatty acid synthase (FAS) plus auxiliary enzymes (AE) in plastids (green) synthesize acyl chains (x=9–17) that are exported therefrom and presumed to enter the endoplasmic reticulum’s membrane (gray) where FAE derived aliphatics are synthesized. Here they are activated by CoA to form an acyl-CoA pool. Acyl editing transfers the acyl chains to a glycerolipid in a reversible reaction. Acyl-CoAs can serve as substrates for fatty acid elongase (FAE) complexes giving, for example, a fatty acid (y=17–21; pink, center left side). Given that CER-Q on the basis of homology is classified as a lipase, its acyl substrate is potentially esterified to a glycerolipid (top center). The CER-Q cleaved acyl chain activated by coenzyme A is elongated (+C2) to give the β-ketoacyl compound that is the substrate for two pathways; (i) β-diketones and their derivatives (right side). The DKS (CER-C) introduces two oxygens into the acyl chain, which are followed by further elongations analogous to those carried out by FAE and loss of a carbon yields β-diketones (see ). In barley CER-U a P450 hydroxylase inserts a hydroxyl group on carbon 25. (ii) Esterified alkan-2-ols (left side). Cleavage of CoA plus the carboxyl carbon yields methyl ketones that can be hydrolyzed to short alkan-2-ols, primarily with 13 and 15 carbons, for esterification with fatty acids originating from FAE. Mutants of Cer-u and Cer-c accumulate β-diketones and esterified alk-2-ols, respectively. The final aliphatics are transported to and through the apoplast (orange) onto its surface. Single arrows, known reaction(s); sequential arrows, hypothetical reaction(s).
Paper: The Cer-cqu gene cluster determines three key players in a β-diketone synthase polyketide pathway synthesizing aliphatics in epicuticular waxes. Lizette M Schneider, et al. J Exp Bot. 2016 Apr;67(9):2715-2730. PMC4861019, F6
Pathway figure: Proposed Beta-diketone synthase (DKS) polyketide pathway for synthesis of Beta-diketones, their derivatives and esterified alkan-2-ols
